MNXR203986: reaction in the MetaNetX namespace

Reaction: 3-Hydroxy-Sebacoyl Coenzyme A (MNXM1560279) + H2O2 (MNXM732620) = decanedioyl-CoA (MNXM726242) + O2 (MNXM735438) + H2O (WATER)
Mass and charge balanced.
Compounds:
- 3-Hydroxy-Sebacoyl Coenzyme A (MNXM1560279; vmhM:3ohsebcoa), C31H47N7O20P3S, charge -5, SMILES CC(C)(COP(=O)(O)OP(=O)(O)OCC1OC(N2C=NC3=C(N)N=CN=C32)C(OP(=O)([O-])[O-])C1O)C(O)C([O-])=NCCC([O-])=NCCSC(=O)CC(O)CCCCCCC(=O)[O-]
- H2O2 (MNXM732620; chebi:16240), H2O2, charge 0, SMILES [H]OO[H]
- decanedioyl-CoA (MNXM726242; chebi:76316), C31H47N7O19P3S, charge -5, SMILES CC(C)(COP(=O)([O-])OP(=O)([O-])OC[C@H]1O[C@@H](N2C=NC3=C2N=CN=C3N)[C@H](O)[C@@H]1OP(=O)([O-])[O-])[C@@H](O)C(=O)NCCC(=O)NCCSC(=O)CCCCCCCCC(=O)[O-]
- O2 (MNXM735438; chebi:15379), O2, charge 0, SMILES O=O
- H2O (WATER; mnx:WATER), H2O, charge 0, SMILES [H]O[H]

The same reaction in each source database:
- VMH 3OHSEBCOAx: O2 + Water + sebacoylcoa => Hydrogen peroxide + 3-Hydroxy-Sebacoyl Coenzyme A
